UMP biosynthesis via de novo pathway in Leptospira interrogans serogroup Icterohaemorrhagiae serovar copenhageni (strain Fiocruz L1-130)

Class: Pyrimidine metabolism

Sub-pathway: (S)-dihydroorotate from bicarbonate
Step 1 of 3: Carbamoyl phosphate synthase small chain, gene carA (LIC_12466), UniProt Q72PK5, EC 6.3.5.5
  hydrogencarbonate + L-glutamine + 2 ATP + H2O = carbamoyl phosphate + L-glutamate + 2 ADP + phosphate + 2 H(+) [RHEA:18633]
  L-glutamine + H2O = L-glutamate + NH4(+) [RHEA:15889]
  Function: Small subunit of the glutamine-dependent carbamoyl phosphate synthetase (CPSase). CPSase catalyzes the formation of carbamoyl phosphate from the ammonia moiety of glutamine, carbonate, and phosphate donated by ATP, constituting the first step of 2 biosynthetic pathways, one leading to arginine and/or urea and the other to pyrimidine nucleotides. The small subunit (glutamine amidotransferase) binds and cleaves glutamine to supply the large subunit with the substrate ammonia.
  Evidence for the pathway: by sequence model
Step 1 of 3: Carbamoyl phosphate synthase large chain, gene carB (LIC_12883), UniProt Q72NF1, EC 6.3.4.16, 6.3.5.5
  hydrogencarbonate + L-glutamine + 2 ATP + H2O = carbamoyl phosphate + L-glutamate + 2 ADP + phosphate + 2 H(+) [RHEA:18633]
  hydrogencarbonate + NH4(+) + 2 ATP = carbamoyl phosphate + 2 ADP + phosphate + 2 H(+) [RHEA:18029]
  Cofactors: Mg(2+), Mn(2+)
  Evidence for the pathway: by sequence model
Step 2 of 3: Aspartate carbamoyltransferase catalytic subunit, gene pyrB (LIC_12839), UniProt Q72NJ5, EC 2.1.3.2
  carbamoyl phosphate + L-aspartate = N-carbamoyl-L-aspartate + phosphate + H(+) [RHEA:20013]
  Evidence for the pathway: by sequence model
